Equation: (7R,8S)-7,8-diammoniononanoate + CO2 + ATP = (4R,5S)-dethiobiotin + ADP + phosphate + 3 H(+)
Left side:
- (7R,8S)-7,8-diammoniononanoate: CHEBI:149469; formula C9H21N2O2, charge 1; SMILES C[C@H]([NH3+])[C@H]([NH3+])CCCCCC(=O)[O-]
- CO2 [carbon dioxide]: CHEBI:16526; formula CO2, charge 0; SMILES O=C=O
- ATP [ATP(4−)]: CHEBI:30616; formula C10H12N5O13P3, charge -4; SMILES Nc1ncnc2c1ncn2[C@@H]1O[C@H](COP(=O)([O-])OP(=O)([O-])OP(=O)([O-])[O-])[C@@H](O)[C@H]1O
Right side:
- (4R,5S)-dethiobiotin [(4R,5S)-dethiobiotin(1−)]: CHEBI:149473; formula C10H17N2O3, charge -1; SMILES C[C@@H]1NC(=O)N[C@@H]1CCCCCC(=O)[O-]
- ADP [ADP(3−)]: CHEBI:456216; formula C10H12N5O10P2, charge -3; SMILES Nc1ncnc2c1ncn2[C@@H]1O[C@H](COP(=O)([O-])OP(=O)([O-])[O-])[C@@H](O)[C@H]1O
- phosphate [hydrogenphosphate]: CHEBI:43474; formula HO4P, charge -2; SMILES O=P([O-])([O-])O
- 3 x H(+) [hydron]: CHEBI:15378; formula H, charge 1; SMILES [H+]
Reaction SMILES (left to right): C[C@H]([NH3+])[C@H]([NH3+])CCCCCC(=O)[O-].O=C=O.NC1=NC=NC2=C1N=CN2[C@@H]1O[C@H](COP(=O)([O-])OP(=O)([O-])OP(=O)([O-])[O-])[C@@H](O)[C@H]1O>>C[C@@H]1NC(=O)N[C@@H]1CCCCCC(=O)[O-].NC1=NC=NC2=C1N=CN2[C@@H]1O[C@H](COP(=O)([O-])OP(=O)([O-])[O-])[C@@H](O)[C@H]1O.O=P([O-])([O-])O.[H+].[H+].[H+]
Status: approved, chemically balanced.

Enzymes curated in Swiss-Prot (258 proteins, 250 organisms):
- Arabidopsis thaliana (Mouse-ear cress): BIO3-BIO1 (B0F481; physiological direction left-to-right; experimental; PMID:22547782)
- Escherichia coli (strain K12): bioD2 (P0A6E9; by sequence model); bioD1 (P13000; experimental; PMID:4921568)
- Acidiphilium cryptum (strain JF-5): bioD (A5FZN7; by sequence model)
- Actinobacillus succinogenes (strain ATCC 55618 / DSM 22257 / CCUG 43843 / 130Z): bioD (A6VND6; by sequence model)
- Aeromonas hydrophila subsp. hydrophila (strain ATCC 7966 / DSM 30187 / BCRC 13018 / CCUG 14551 / JCM 1027 / KCTC 2358 / NCIMB 9240 / NCTC 8049): bioD (A0KIC9; by sequence model)
- Aeromonas salmonicida (strain A449): bioD (A4SPR4; by sequence model)
- Afipia carboxidovorans (strain ATCC 49405 / DSM 1227 / KCTC 32145 / OM5) (Oligotropha carboxidovorans): bioD (B6JGN8; by sequence model)
- Agrobacterium fabrum (strain C58 / ATCC 33970) (Agrobacterium tumefaciens (strain C58)): bioD (Q8U8T9; by sequence model)
- Akkermansia muciniphila (strain ATCC BAA-835 / DSM 22959 / JCM 33894 / BCRC 81048 / CCUG 64013 / CIP 107961 / Muc): bioD (B2UNC5; by sequence model)
- Aliivibrio fischeri (strain ATCC 700601 / ES114) (Vibrio fischeri): bioD (Q5DZI1; by sequence model)
- Aliivibrio fischeri (strain MJ11) (Vibrio fischeri): bioD (B5EUP7; by sequence model)
- Aliivibrio salmonicida (strain LFI1238) (Vibrio salmonicida (strain LFI1238)): bioD (B6ESC4; by sequence model)
- Alteromonas mediterranea (strain DSM 17117 / CIP 110805 / LMG 28347 / Deep ecotype): bioD (B4S0P6; by sequence model)
- Anaeromyxobacter dehalogenans (strain 2CP-C): bioD (Q2IM14; by sequence model)
- Anaeromyxobacter dehalogenans (strain ATCC BAA-258 / DSM 21875 / 2CP-1): bioD (B8J7V5; by sequence model)
- Anaeromyxobacter sp. (strain Fw109-5): bioD (A7H6E5; by sequence model)
- Anaeromyxobacter sp. (strain K): bioD (B4UKM8; by sequence model)
- Anoxybacillus flavithermus (strain DSM 21510 / WK1): bioD (B7GHM4; by sequence model)
- Aquifex aeolicus (strain VF5): bioD (O66832; by sequence model)
- Aromatoleum aromaticum (strain DSM 19018 / LMG 30748 / EbN1) (Azoarcus sp. (strain EbN1)): bioD (Q5NZF8; by sequence model)
- Aspergillus nidulans (strain FGSC A4 / ATCC 38163 / CBS 112.46 / NRRL 194 / M139) (Emericella nidulans): bioDA (Q5AYI6; curator inference; PMID:20713166)
- Bacillus anthracis: bioD (Q81MA9; by sequence model)
- Bacillus anthracis (strain A0248): bioD (C3P7Q4; by sequence model)
- Bacillus anthracis (strain CDC 684 / NRRL 3495): bioD (C3LJP5; by sequence model)
- Bacillus cereus (strain 03BB102): bioD (C1EQZ2; by sequence model)
- Bacillus cereus (strain AH820): bioD (B7JLX3; by sequence model)
- Bacillus cereus (strain ATCC 14579 / DSM 31 / CCUG 7414 / JCM 2152 / NBRC 15305 / NCIMB 9373 / NCTC 2599 / NRRL B-3711): bioD (Q818W9; by sequence model)
- Bacillus cereus (strain B4264): bioD (B7HAZ1; by sequence model)
- Bacillus cereus (strain G9842): bioD (B7IWN2; by sequence model)
- Bacillus cereus (strain ZK / E33L): bioD (Q635G3; by sequence model)
- Bacillus licheniformis (strain ATCC 14580 / DSM 13 / JCM 2505 / CCUG 7422 / NBRC 12200 / NCIMB 9375 / NCTC 10341 / NRRL NRS-1264 / Gibson 46): bioD (Q65ML0; by sequence model)
- Bacillus subtilis (strain 168): bioD (P53558; by sequence model)
- Bacillus subtilis subsp. natto: bioD (Q8KZM8; by sequence model)
- Bacillus thuringiensis (strain Al Hakam): bioD (A0RIC0; by sequence model)
- Bacillus thuringiensis subsp. konkukian (strain 97-27): bioD (Q6HE47; by sequence model)
- Bacillus velezensis (strain DSM 23117 / BGSC 10A6 / LMG 26770 / FZB42) (Bacillus amyloliquefaciens subsp. plantarum): bioD (A7Z5B3; by sequence model)
- Baumannia cicadellinicola subsp. Homalodisca coagulata: bioD (Q1LTL5; by sequence model)
- Bordetella avium (strain 197N): bioCD (Q2KXN6; by sequence model)
- Brachyspira hyodysenteriae (strain ATCC 49526 / WA1): bioD (C0QVL9; by sequence model)
- Bradyrhizobium diazoefficiens (strain JCM 10833 / BCRC 13528 / IAM 13628 / NBRC 14792 / USDA 110): bioD (Q9AMS4; by sequence model)
- Bradyrhizobium sp. (strain BTAi1 / ATCC BAA-1182): bioD (A5EFG7; by sequence model)
- Brucella abortus (strain 2308): bioD (Q2YKB6; by sequence model)
- Brucella abortus (strain S19): bioD (B2SBF2; by sequence model)
- Brucella abortus biovar 1 (strain 9-941): bioD (Q577P6; by sequence model)
- Brucella anthropi (strain ATCC 49188 / DSM 6882 / CCUG 24695 / JCM 21032 / LMG 3331 / NBRC 15819 / NCTC 12168 / Alc 37) (Ochrobactrum anthropi): bioD (A6X2S6; by sequence model)
- Brucella canis (strain ATCC 23365 / NCTC 10854 / RM-666): bioD (A9MBD4; by sequence model)
- Brucella melitensis biotype 1 (strain ATCC 23456 / CCUG 17765 / NCTC 10094 / 16M): bioD (Q8YBV9; by sequence model)
- Brucella melitensis biotype 2 (strain ATCC 23457): bioD (C0RL24; by sequence model)
- Brucella ovis (strain ATCC 25840 / 63/290 / NCTC 10512): bioD (A5VUF9; by sequence model)
- Brucella suis (strain ATCC 23445 / NCTC 10510): bioD (A9WYH0; by sequence model)
- Brucella suis biovar 1 (strain 1330): bioD (Q8FWG5; by sequence model)
- Buchnera aphidicola subsp. Acyrthosiphon pisum (strain 5A): bioD (B8D982; by sequence model)
- Buchnera aphidicola subsp. Acyrthosiphon pisum (strain APS) (Acyrthosiphon pisum symbiotic bacterium): bioD (P57377; by sequence model)
- Buchnera aphidicola subsp. Baizongia pistaciae (strain Bp): bioD (P59564; by sequence model)
- Burkholderia ambifaria (strain ATCC BAA-244 / DSM 16087 / CCUG 44356 / LMG 19182 / AMMD) (Burkholderia cepacia (strain AMMD)): bioD (Q0BBD5; by sequence model)
- Burkholderia ambifaria (strain MC40-6): bioD (B1YNS1; by sequence model)
- Burkholderia cenocepacia (strain ATCC BAA-245 / DSM 16553 / LMG 16656 / NCTC 13227 / J2315 / CF5610) (Burkholderia cepacia (strain J2315)): bioD (B4E9L5; by sequence model)
- Burkholderia cenocepacia (strain HI2424): bioD (A0KB04; by sequence model)
- Burkholderia lata (strain ATCC 17760 / DSM 23089 / LMG 22485 / NCIMB 9086 / R18194 / 383): bioD (Q39CE5; by sequence model)
- Burkholderia mallei (strain ATCC 23344): bioD (Q62MX0; by sequence model)
- Burkholderia mallei (strain NCTC 10229): bioD (A2S7R2; by sequence model)
- Burkholderia mallei (strain NCTC 10247): bioD (A3MNG2; by sequence model)
- Burkholderia mallei (strain SAVP1): bioD (A1V818; by sequence model)
- Burkholderia multivorans (strain ATCC 17616 / 249): bioD (A9AE45; by sequence model)
- Burkholderia orbicola (strain AU 1054): bioD (Q1BT35; by sequence model)
- Burkholderia orbicola (strain MC0-3): bioD (B1JZE0; by sequence model)
- Burkholderia pseudomallei (strain 1106a): bioD (A3NQS2; by sequence model)
- Burkholderia pseudomallei (strain 1710b): bioD (Q3JWR7; by sequence model)
- Burkholderia pseudomallei (strain 668): bioD (A3N521; by sequence model)
- Burkholderia pseudomallei (strain K96243): bioD (Q63Y24; by sequence model)
- Burkholderia thailandensis (strain ATCC 700388 / DSM 13276 / CCUG 48851 / CIP 106301 / E264): bioD (Q2T1Q3; by sequence model)
- Burkholderia vietnamiensis (strain G4 / LMG 22486) (Burkholderia cepacia (strain R1808)): bioD (A4JIB6; by sequence model)
- Caldicellulosiruptor bescii (strain ATCC BAA-1888 / DSM 6725 / KCTC 15123 / Z-1320) (Anaerocellum thermophilum): bioD (B9MP52; by sequence model)
- Caldicellulosiruptor saccharolyticus (strain ATCC 43494 / DSM 8903 / Tp8T 6331): bioD (A4XGB6; by sequence model)
- Campylobacter jejuni (strain RM1221): bioD (Q5HWG3; by sequence model)
- Campylobacter jejuni subsp. jejuni serotype O:2 (strain ATCC 700819 / NCTC 11168): bioD (Q9PIJ1; by sequence model)
- Campylobacter jejuni subsp. jejuni serotype O:23/36 (strain 81-176): bioD (A1VY27; by sequence model)
- Campylobacter jejuni subsp. jejuni serotype O:6 (strain 81116 / NCTC 11828): bioD (A8FK97; by sequence model)
- Caulobacter sp. (strain K31): bioD (B0SZT0; by sequence model)
- Caulobacter vibrioides (strain ATCC 19089 / CIP 103742 / CB 15) (Caulobacter crescentus): bioD (Q9A7Z2; by sequence model)
- Caulobacter vibrioides (strain NA1000 / CB15N) (Caulobacter crescentus): bioD (B8GVE1; by sequence model)
- Cellvibrio japonicus (strain Ueda107) (Pseudomonas fluorescens subsp. cellulosa): bioD (B3PI90; by sequence model)
- Chlamydia abortus (strain DSM 27085 / S26/3) (Chlamydophila abortus): bioD (Q5L5F7; by sequence model)
- Chlamydia felis (strain Fe/C-56) (Chlamydophila felis): bioD (Q255H0; by sequence model)
- Chlamydia pneumoniae (Chlamydophila pneumoniae): bioD (Q9Z6L7; by sequence model)
- Chlorobaculum tepidum (strain ATCC 49652 / DSM 12025 / NBRC 103806 / TLS) (Chlorobium tepidum): bioD (Q8KGC0; by sequence model)
- Christiangramia forsetii (strain DSM 17595 / CGMCC 1.15422 / KT0803) (Gramella forsetii): bioD (A0M7A5; by sequence model)
- Chromohalobacter israelensis (strain ATCC BAA-138 / DSM 3043 / CIP 106854 / NCIMB 13768 / 1H11) (Chromohalobacter salexigens): bioD (Q1QYD9; by sequence model)
- Clostridium acetobutylicum (strain ATCC 824 / DSM 792 / JCM 1419 / IAM 19013 / LMG 5710 / NBRC 13948 / NRRL B-527 / VKM B-1787 / 2291 / W): bioD (Q97JC5; by sequence model)
- Clostridium botulinum (strain 657 / Type Ba4): bioD (C3KZ35; by sequence model)
- Clostridium botulinum (strain ATCC 19397 / Type A): bioD (A7FVS5; by sequence model)
- Clostridium botulinum (strain Alaska E43 / Type E3): bioD (B2V168; by sequence model)
- Clostridium botulinum (strain Eklund 17B / Type B): bioD (B2TL74; by sequence model)
- Clostridium botulinum (strain Hall / ATCC 3502 / NCTC 13319 / Type A): bioD (A5I426; by sequence model)
- Clostridium botulinum (strain Kyoto / Type A2): bioD (C1FR34; by sequence model)
- Clostridium botulinum (strain Langeland / NCTC 10281 / Type F): bioD (A7GFJ8; by sequence model)
- Clostridium botulinum (strain Loch Maree / Type A3): bioD (B1KW07; by sequence model)
- Clostridium botulinum (strain Okra / Type B1): bioD (B1IHH8; by sequence model)
- Clostridium kluyveri (strain ATCC 8527 / DSM 555 / NBRC 12016 / NCIMB 10680 / K1): bioD (A5N6Q7; by sequence model)
- Clostridium kluyveri (strain NBRC 12016): bioD (B9E076; by sequence model)
- Clostridium novyi (strain NT): bioD (A0PYU7; by sequence model)
- Clostridium perfringens (strain 13 / Type A): bioD (Q8XK60; by sequence model)
- Clostridium perfringens (strain ATCC 13124 / DSM 756 / JCM 1290 / NCIMB 6125 / NCTC 8237 / Type A): bioD (Q0TQ60; by sequence model)
- Clostridium tetani (strain Massachusetts / E88): bioD (Q893G4; by sequence model)
- Corynebacterium diphtheriae (strain ATCC 700971 / NCTC 13129 / Biotype gravis): bioD (Q6NHE6; by sequence model)
- Corynebacterium efficiens (strain DSM 44549 / YS-314 / AJ 12310 / JCM 11189 / NBRC 100395): bioD (Q8FPS0; by sequence model)
- Corynebacterium glutamicum (strain ATCC 13032 / DSM 20300 / JCM 1318 / BCRC 11384 / CCUG 27702 / LMG 3730 / NBRC 12168 / NCIMB 10025 / NRRL B-2784 / 534): bioD (P46397; by sequence model)
- Corynebacterium glutamicum (strain R): bioD (A4QH04; by sequence model)
- Corynebacterium kroppenstedtii (strain DSM 44385 / JCM 11950 / CIP 105744 / CCUG 35717): bioD (C4LIG1; by sequence model)
- Crocosphaera subtropica (strain ATCC 51142 / BH68) (Cyanothece sp. (strain ATCC 51142)): bioD (B1WZW5; by sequence model)
- Cyanothece sp. (strain PCC 7425 / ATCC 29141): bioD (B8HNL6; by sequence model)
- Cytophaga hutchinsonii (strain ATCC 33406 / DSM 1761 / CIP 103989 / NBRC 15051 / NCIMB 9469 / D465): bioD (Q11QU6; by sequence model)
- Ehrlichia sennetsu (strain ATCC VR-367 / Miyayama) (Neorickettsia sennetsu): bioD (Q2GDE9; by sequence model)
- Endomicrobium trichonymphae: bioD (B1H0L0; by sequence model)
- Escherichia coli O157:H7: bioD2 (P0A6F0; by sequence model); bioD1 (Q8X821; by sequence model)
- Francisella philomiragia subsp. philomiragia (strain ATCC 25017 / CCUG 19701 / FSC 153 / O#319-036): bioD (B0U0S6; by sequence model)
- Francisella tularensis subsp. holarctica (strain FTNF002-00 / FTA): bioD (A7NCX0; by sequence model)
- Francisella tularensis subsp. holarctica (strain LVS): bioD (Q2A2V6; by sequence model)
- Francisella tularensis subsp. holarctica (strain OSU18): bioD (Q0BLD2; by sequence model)
- Francisella tularensis subsp. mediasiatica (strain FSC147): bioD (B2SGE0; by sequence model)
- Francisella tularensis subsp. novicida (strain ATCC 15482 / CCUG 33449 / U112): bioD (A0Q635; by sequence model)
- Francisella tularensis subsp. tularensis (strain FSC 198): bioD (Q14HR7; by sequence model)
- Francisella tularensis subsp. tularensis (strain SCHU S4 / Schu 4): bioD (Q5NGB5; by sequence model)
- Francisella tularensis subsp. tularensis (strain WY96-3418): bioD (A4IXP2; by sequence model)
- Frankia casuarinae (strain DSM 45818 / CECT 9043 / HFP020203 / CcI3): bioD (Q2J6H9; by sequence model)
- Fusobacterium nucleatum subsp. nucleatum (strain ATCC 25586 / DSM 15643 / BCRC 10681 / CIP 101130 / JCM 8532 / KCTC 2640 / LMG 13131 / VPI 4355): bioD (Q8RET9; by sequence model)
- Geobacillus kaustophilus (strain HTA426): bioD (Q5KVI4; by sequence model)
- Geobacillus sp. (strain WCH70): bioD (C5D7L1; by sequence model)
- Gloeobacter violaceus (strain ATCC 29082 / PCC 7421): bioD (Q7NFL5; by sequence model)
- Gloeothece citriformis (strain PCC 7424) (Cyanothece sp. (strain PCC 7424)): bioD (B7KBS1; by sequence model)
- Haemophilus ducreyi (strain 35000HP / ATCC 700724): bioD2 (Q7VL12; by sequence model); bioD1 (Q7VLG6; by sequence model)
- Haemophilus influenzae (strain ATCC 51907 / DSM 11121 / KW20 / Rd): bioD1 (P45209; by sequence model); bioD2 (P45248; by sequence model)
- Halalkalibacterium halodurans (strain ATCC BAA-125 / DSM 18197 / FERM 7344 / JCM 9153 / C-125) (Bacillus halodurans): bioD (Q9KER6; by sequence model)
- Haloferax mediterranei (strain ATCC 33500 / DSM 1411 / JCM 8866 / NBRC 14739 / NCIMB 2177 / R-4) (Halobacterium mediterranei): bioD (I3R9K1; by sequence model)
- Helicobacter pylori (strain ATCC 700392 / 26695) (Campylobacter pylori): bioD (O24872; by sequence model)
- Helicobacter pylori (strain J99 / ATCC 700824) (Campylobacter pylori J99): bioD (Q9ZN34; by sequence model)
- Helicobacter pylori (strain Shi470): bioD (B2UW31; by sequence model)
- Hydrogenobaculum sp. (strain Y04AAS1): bioD (B4U7U3; by sequence model)
- Idiomarina loihiensis (strain ATCC BAA-735 / DSM 15497 / L2-TR): bioD (Q5QZ19; by sequence model)
- Janthinobacterium sp. (strain Marseille) (Minibacterium massiliensis): bioD (A6SU65; by sequence model)
- Lawsonia intracellularis (strain PHE/MN1-00): bioD (Q1MR97; by sequence model)
- Legionella pneumophila (strain Corby): bioD (A5IBW5; by sequence model)
- Legionella pneumophila (strain Lens): bioD (Q5WWA0; by sequence model)
- Legionella pneumophila (strain Paris): bioD (Q5X589; by sequence model)
- Legionella pneumophila subsp. pneumophila (strain Philadelphia 1 / ATCC 33152 / DSM 7513): bioD (Q5ZVG5; by sequence model)
- Leptospira borgpetersenii serovar Hardjo-bovis (strain JB197): bioD (Q04RS7; by sequence model)
- Leptospira borgpetersenii serovar Hardjo-bovis (strain L550): bioD (Q051U4; by sequence model)
- Leptospira interrogans serogroup Icterohaemorrhagiae serovar Lai (strain 56601): bioD (Q8F4A0; by sequence model)
- Leptospira interrogans serogroup Icterohaemorrhagiae serovar copenhageni (strain Fiocruz L1-130): bioD (Q72RG6; by sequence model)
- Lysinibacillus sphaericus (Bacillus sphaericus): bioD (P22818; by sequence model)
- Lysinibacillus sphaericus (strain C3-41): bioD (B1HRT5; by sequence model)
- Mannheimia succiniciproducens (strain KCTC 0769BP / MBEL55E): bioD (Q65TU7; by sequence model)
- Marinobacter nauticus (strain ATCC 700491 / DSM 11845 / VT8) (Marinobacter aquaeolei): bioD (A1U4A9; by sequence model)
- Methanocaldococcus jannaschii (strain ATCC 43067 / DSM 2661 / JAL-1 / JCM 10045 / NBRC 100440) (Methanococcus jannaschii): bioD (Q58695; by sequence model)
- Methanococcus aeolicus (strain ATCC BAA-1280 / DSM 17508 / OCM 812 / Nankai-3): bioD (A6UVE3; by sequence model)
- Methanococcus vannielii (strain ATCC 35089 / DSM 1224 / JCM 13029 / OCM 148 / SB): bioD (A6UQL8; by sequence model)
- Methylobacterium nodulans (strain LMG 21967 / CNCM I-2342 / ORS 2060): bioD (B8IBW1; by sequence model)
- Microcystis aeruginosa (strain NIES-843 / IAM M-2473): bioD (B0JX07; by sequence model)
- Mycobacterium avium (strain 104): bioD (A0QHJ8; by sequence model)
- Mycobacterium bovis (strain ATCC BAA-935 / AF2122/97): bioD (O52587; by sequence model)
- Mycobacterium bovis (strain BCG / Pasteur 1173P2): bioD (A1KJ01; by sequence model)
- Mycobacterium bovis (strain BCG / Tokyo 172 / ATCC 35737 / TMC 1019): bioD (C1ANK7; by sequence model)
- Mycobacterium leprae (strain Br4923): bioD (B8ZR85; by sequence model)
- Mycobacterium leprae (strain TN): bioD (P45486; by sequence model)
- Mycobacterium marinum (strain ATCC BAA-535 / M): bioD (B2HQ91; by sequence model)
- Mycobacterium sp. (strain JLS): bioD (A3Q145; by sequence model)
- Mycobacterium sp. (strain KMS): bioD (A1UHM2; by sequence model)
- Mycobacterium sp. (strain MCS): bioD (Q1B7F1; by sequence model)
- Mycobacterium tuberculosis (strain ATCC 25177 / H37Ra): bioD (A5U2S7; by sequence model)
- Mycobacterium tuberculosis (strain ATCC 25618 / H37Rv): bioD (P9WPQ5; by sequence model)
- Mycobacterium tuberculosis (strain CDC 1551 / Oshkosh): bioD (P9WPQ4; by sequence model)
- Mycobacterium ulcerans (strain Agy99): bioD (A0PP03; by sequence model)
- Mycobacteroides abscessus (strain ATCC 19977 / DSM 44196 / CCUG 20993 / CIP 104536 / JCM 13569 / NCTC 13031 / TMC 1543 / L948) (Mycobacterium abscessus): bioD (B1MBZ5; by sequence model)
- Mycolicibacterium gilvum (strain PYR-GCK) (Mycobacterium gilvum (strain PYR-GCK)): bioD (A4T9L2; by sequence model)
- Mycolicibacterium smegmatis (strain ATCC 700084 / mc(2)155) (Mycobacterium smegmatis): bioD (A0QX66; by sequence model)
- Mycolicibacterium vanbaalenii (strain DSM 7251 / JCM 13017 / BCRC 16820 / KCTC 9966 / NRRL B-24157 / PYR-1) (Mycobacterium vanbaalenii): bioD (A1T8U7; by sequence model)
- Neisseria gonorrhoeae (strain ATCC 700825 / FA 1090): bioD (Q5F9T1; by sequence model)
- Neisseria gonorrhoeae (strain NCCP11945): bioD (B4RJZ8; by sequence model)
- Neisseria meningitidis serogroup A / serotype 4A (strain DSM 15465 / Z2491): bioD (Q9JV95; by sequence model)
- Neisseria meningitidis serogroup B (strain ATCC BAA-335 / MC58): bioD (Q9K085; by sequence model)
- Neisseria meningitidis serogroup C (strain 053442): bioD (A9M388; by sequence model)
- Neisseria meningitidis serogroup C / serotype 2a (strain ATCC 700532 / DSM 15464 / FAM18): bioD (A1KSZ5; by sequence model)
- Nitrobacter hamburgensis (strain DSM 10229 / NCIMB 13809 / X14): bioD (Q1QJL1; by sequence model)
- Nitrobacter winogradskyi (strain ATCC 25391 / DSM 10237 / CIP 104748 / NCIMB 11846 / Nb-255): bioD (Q3SPW7; by sequence model)
- Nitrosopumilus maritimus (strain SCM1): bioD (A9A5K8; by sequence model)
- Nitrosospira multiformis (strain ATCC 25196 / NCIMB 11849 / C 71): bioD (Q2Y9Y5; by sequence model)
- Nocardia farcinica (strain IFM 10152): bioD (Q5YYS5; by sequence model)
- Novosphingobium aromaticivorans (strain ATCC 700278 / DSM 12444 / CCUG 56034 / CIP 105152 / NBRC 16084 / F199): bioD (Q2GAF9; by sequence model)
- Oryza sativa subsp. japonica (Rice): BIO3-BIO1 (Q6ZKV8)
- Paraburkholderia phymatum (strain DSM 17167 / CIP 108236 / LMG 21445 / STM815) (Burkholderia phymatum): bioD (B2JKH5; by sequence model)
- Parafrankia sp. (strain EAN1pec): bioD (A8L2N1; by sequence model)
- Paramagnetospirillum magneticum (strain ATCC 700264 / AMB-1) (Magnetospirillum magneticum): bioD (Q2W3K9; by sequence model)
- Pasteurella multocida (strain Pm70): bioD2 (Q9CJT7; by sequence model); bioD1 (Q9CN08; by sequence model)
- Phenylobacterium zucineum (strain HLK1): bioD (B4RFX6; by sequence model)
- Photobacterium profundum (strain SS9): bioD (Q6LPR5; by sequence model)
- Pseudescherichia vulneris (Escherichia vulneris): bioD (O06899; by sequence model)
- Pseudoalteromonas translucida (strain TAC 125): bioD (Q3IGS9; by sequence model)
- Pseudomonas aeruginosa (strain ATCC 15692 / DSM 22644 / CIP 104116 / JCM 14847 / LMG 12228 / 1C / PRS 101 / PAO1): bioD (Q9I614; by sequence model)
- Pseudomonas aeruginosa (strain LESB58): bioD (B7V489; by sequence model)
- Pseudomonas aeruginosa (strain UCBPP-PA14): bioD (Q02TR2; by sequence model)
- Pseudomonas paraeruginosa (strain DSM 24068 / PA7) (Pseudomonas aeruginosa (strain PA7)): bioD (A6UYW4; by sequence model)
- Ralstonia nicotianae (strain ATCC BAA-1114 / GMI1000) (Ralstonia solanacearum): bioD (Q8XZC2; by sequence model)
- Ralstonia pickettii (strain 12J): bioD (B2UBJ4; by sequence model)
- Rhizorhabdus wittichii (strain DSM 6014 / CCUG 31198 / JCM 15750 / NBRC 105917 / EY 4224 / RW1) (Sphingomonas wittichii): bioD (A5V5Q4; by sequence model)
- Rhodococcus erythropolis (strain PR4 / NBRC 100887): bioD (C1A0S6; by sequence model)
- Rhodococcus jostii (strain RHA1): bioD (Q0SHV6; by sequence model)
- Rhodopirellula baltica (strain DSM 10527 / NCIMB 13988 / SH1): bioD (Q7URG0; by sequence model)
- Rhodopseudomonas palustris (strain ATCC BAA-98 / CGA009): bioD (Q6N5K3; by sequence model)
- Rhodopseudomonas palustris (strain BisA53): bioD (Q07L51; by sequence model)
- Rhodopseudomonas palustris (strain BisB18): bioD (Q216N4; by sequence model)
- Rhodopseudomonas palustris (strain BisB5): bioD (Q130N3; by sequence model)
- Rhodopseudomonas palustris (strain HaA2): bioD (Q2IRY0; by sequence model)
- Rhodopseudomonas palustris (strain TIE-1): bioD (B3Q7Q5; by sequence model)
- Rippkaea orientalis (strain PCC 8801 / RF-1) (Cyanothece sp. (strain PCC 8801)): bioD (B7K5E6; by sequence model)
- Ruthia magnifica subsp. Calyptogena magnifica: bioD (A1AV54; by sequence model)
- Saccharomyces cerevisiae (strain ATCC 204508 / S288c) (Baker's yeast): BIO4 (P53630; curator inference; PMID:10333520)
- Saccharopolyspora erythraea (strain ATCC 11635 / DSM 40517 / JCM 4748 / NBRC 13426 / NCIMB 8594 / NRRL 2338): bioD (A4F8D5; by sequence model)
- Salmonella typhi: bioD2 (Q8Z6X9; by sequence model); bioD1 (Q8Z890; by sequence model)
- Salmonella typhimurium (strain LT2 / SGSC1412 / ATCC 700720): bioD2 (Q8ZPK6; by sequence model); bioD1 (Q8ZQQ5; by sequence model)
- Serratia marcescens: bioD (P36572; by sequence model)
- Sphingopyxis alaskensis (strain DSM 13593 / LMG 18877 / RB2256) (Sphingomonas alaskensis): bioD (Q1GT35; by sequence model)
- Staphylococcus epidermidis (strain ATCC 12228 / FDA PCI 1200): bioD (Q8CQD8; by sequence model)
- Staphylococcus epidermidis (strain ATCC 35984 / DSM 28319 / BCRC 17069 / CCUG 31568 / BM 3577 / RP62A): bioD (Q5HKF0; by sequence model)
- Streptomyces avermitilis (strain ATCC 31267 / DSM 46492 / JCM 5070 / NBRC 14893 / NCIMB 12804 / NRRL 8165 / MA-4680): bioD (Q826T4; by sequence model)
- Streptomyces coelicolor (strain ATCC BAA-471 / A3(2) / M145): bioD (Q9FCC1; by sequence model)
- Sulfurovum sp. (strain NBC37-1): bioD (A6QBZ9; by sequence model)
- Synechocystis sp. (strain ATCC 27184 / PCC 6803 / Kazusa): bioD (Q55849; curator inference; PMID:32042199)
- Thermodesulfovibrio yellowstonii (strain ATCC 51303 / DSM 11347 / YP87): bioD (B5YHS9; by sequence model)
- Tolumonas auensis (strain DSM 9187 / NBRC 110442 / TA 4): bioD (C4LDD0; by sequence model)
- Vesicomyosocius okutanii subsp. Calyptogena okutanii (strain HA): bioD (A5CY11; by sequence model)
- Vibrio campbellii (strain ATCC BAA-1116): bioD (A7MX33; by sequence model)
- Vibrio cholerae serotype O1 (strain ATCC 39315 / El Tor Inaba N16961): bioD (Q9KSZ1; by sequence model)
- Vibrio parahaemolyticus serotype O3:K6 (strain RIMD 2210633): bioD (Q87QN3; by sequence model)
- Vibrio vulnificus (strain CMCP6): bioD (Q8D8N2; by sequence model)
- Vibrio vulnificus (strain YJ016): bioD (Q7MLU7; by sequence model)
- Wigglesworthia glossinidia brevipalpis: bioD (Q8D298; by sequence model)
- Wolinella succinogenes (strain ATCC 29543 / DSM 1740 / CCUG 13145 / JCM 31913 / LMG 7466 / NCTC 11488 / FDC 602W) (Vibrio succinogenes): bioD (Q7MAC6; by sequence model)
- Xanthomonas campestris pv. campestris (strain 8004): bioD (Q4UQI6; by sequence model)
- Xanthomonas campestris pv. campestris (strain ATCC 33913 / DSM 3586 / NCPPB 528 / LMG 568 / P 25): bioD (Q8PCW4; by sequence model)
- Xanthomonas campestris pv. campestris (strain B100): bioD (B0RVN9; by sequence model)
- Xanthomonas citri pv. citri (strain 306): bioD (Q8PGK0; by sequence model)
- Xanthomonas euvesicatoria pv. vesicatoria (strain 85-10) (Xanthomonas campestris pv. vesicatoria): bioD (Q3BP46; by sequence model)
- Xanthomonas oryzae pv. oryzae (strain MAFF 311018): bioD (Q2P7M5; by sequence model)
- Xanthomonas oryzae pv. oryzae (strain PXO99A): bioD (B2SQ77; by sequence model)
- Xylella fastidiosa (strain 9a5c): bioD (Q9PAL9; by sequence model)
- Xylella fastidiosa (strain M12): bioD (B0U3W7; by sequence model)
- Xylella fastidiosa (strain Temecula1 / ATCC 700964): bioD (Q87BG0; by sequence model)
- Yersinia pestis: bioD2 (P69953; by sequence model); bioD1 (Q8ZGW9; by sequence model)
- Yersinia pestis bv. Antiqua (strain Angola): bioD (A9R3D1; by sequence model)
- Yersinia pseudotuberculosis serotype I (strain IP32953): bioD (P69954; by sequence model)

Literature: PMID:9865950, PMID:9576910, PMID:4921568, PMID:9125495

Enzyme classification: EC 6.3.3.3, dethiobiotin synthase
Gene Ontology function: GO:0004141 dethiobiotin synthase activity
Cross-references: EcoCyc DETHIOBIOTIN-SYN-RXN; MetaCyc DETHIOBIOTIN-SYN-RXN; M-CSA M0074; KEGG R03182
Comment: Multi-step reaction: RHEA:63680 and RHEA:63684
Rhea entry RHEA:15805.
